SLC1A6 (Homo sapiens): relations recorded in Comparative Toxicogenomics Database
This database curates links between chemicals and genes. Its gene-to-gene pairs are inferred by rule, often only because both genes are linked to the same chemical, so the cited papers may not show a direct effect.

SLC1A6 has its expression controlled by NOG [PMID 27188386].
SLC1A6 is affected by 3,4-dichloroaniline [PMID 24172598]; CGP 52608 [PMID 28238834]; Lactic Acid [PMID 30851411]; acrylamide [PMID 32763439]; all-trans-retinoic acid [PMID 15498508, 21934132]; benzo[a]pyrene [PMID 27901495]; bis(2-ethylhexyl) phthalate [PMID 31163220]; calcitriol [PMID 16002434]; diuron [PMID 24172598]; dorsomorphin [PMID 27188386]; indometacin [PMID 24737281]; lead(0) [PMID 28903495]; phenylmercury acetate [PMID 26272509, 27188386]; potassium dichromate [PMID 11678601]; sodium arsenite [PMID 34032870]; tamibarotene [PMID 15498508]; trichostatin A [PMID 24935251, 26272509, 27188386]; valproic acid [PMID 23179753, 24935251, 26272509, 27188386, 28001369, 32428529].
SLC1A6 is in a complex with RORA.